# inositol-hexakisphosphate 5-kinase
EC 2.7.4.21
Class: Transferases > Transferring phosphorus-containing groups > Phosphotransferases with a phosphate group as acceptor
Systematic name: ATP:1D-myo-inositol-hexakisphosphate 5-phosphotransferase
Also called: ATP:1D-myo-inositol-hexakisphosphate phosphotransferase; IP6K; inositol-hexakisphosphate kinase (ambiguous)

Reaction
  (1) ATP + 1D-myo-inositol hexakisphosphate = ADP + 1D-myo-inositol 5-diphosphate 1,2,3,4,6-pentakisphosphate
  (2) ATP + 1D-myo-inositol 1-diphosphate 2,3,4,5,6-pentakisphosphate = ADP + 1D-myo-inositol 1,5-bis(diphosphate) 2,3,4,6-tetrakisphosphate

Reactions in KEGG
  ATP + Phytic acid <=> ADP + 5-PP-InsP5 (R09087)
  ATP + 1-Diphosinositol pentakisphosphate <=> ADP + 1D-myo-Inositol 1,5-bis(diphosphate) 2,3,4,6-tetrakisphosphate (R10548)

Substrates
  ATP; 1D-myo-inositol hexakisphosphate; 1D-myo-inositol 1-diphosphate 2,3,4,5,6-pentakisphosphate

Products
  ADP; 1D-myo-inositol 5-diphosphate 1,2,3,4,6-pentakisphosphate; 1D-myo-inositol 1,5-bis(diphosphate) 2,3,4,6-tetrakisphosphate

Pathways
  Inositol phosphate metabolism (map00562)
  Metabolic pathways (map01100)

Comment
  Three mammalian isoforms are known to exist.

Orthologs
  inositol-hexakisphosphate 5-kinase (IP6K, IHPK, K07756): human IP6K3, IP6K2, IP6K1; budding yeast KCS1

History
  EC 2.7.4.21 created 2002 as EC 2.7.1.152, transferred 2003 to EC 2.7.4.21, modified 2013, modified 2022

References
  Saiardi A et al. Synthesis of diphosphoinositol pentakisphosphate by a newly identified family of higher inositol polyphosphate kinases. Curr Biol 9:1323-6 (1999) PMID:10574768
  Schell MJ et al. PiUS (Pi uptake stimulator) is an inositol hexakisphosphate kinase. FEBS Lett 461:169-72 (1999) PMID:10567691
  Albert C et al. Biological variability in the structures of diphosphoinositol polyphosphates in Dictyostelium discoideum and mammalian cells. Biochem J 327 ( Pt 2):553-60 (1997) PMID:9359429
  Lin H et al. Structural analysis and detection of biological inositol pyrophosphates reveal that the family of VIP/diphosphoinositol pentakisphosphate kinases are 1/3-kinases. J Biol Chem 284:1863-72 (2009) PMID:18981179
  Wang H et al. Structural basis for an inositol pyrophosphate kinase surmounting phosphate crowding. Nat Chem Biol 8:111-6 (2012) PMID:22119861
